Pathway figure: Model showing intracellular lipid metabolism and AA metabolism in ovarian cancer
Paper: Deregulation of Lipid Metabolism: The Critical Factors in Ovarian Cancer. Zhaodong Ji, et al. Front Oncol. 2020;10:593017. PMC7604390, Figure 1
Possible Homo sapiens genes, matched automatically to the figure's text: LPA, LDLR, CD36, FASN, ACLY, MT-CO2, CIC, FABP5

Caption: A model showing intracellular lipid metabolism and AA metabolism in ovarian cancer. In the cytoplasm of the cell, fatty acid metabolism includes uptake, de novo lipogenesis, and degradation. AA can be metabolized via two major pathways, namely the lipoxygenase pathway and the cyclooxygenase pathway. In mitochondria, CIC promotes the efflux of citrate from the mitochondria to the cytosol and CACT catalyzes acylcarnitine to translocate through the inner mitochondrial membrane.
